# large subunit ribosomal protein L7Ae
KEGG ortholog K02936
Symbol: RP-L7Ae, RPL7A

## Pathways
* Ribosome (map03010)
* Coronavirus disease - COVID-19 (map05171)

## Functional classification
* KEGG Orthology (KO) > Brite Hierarchies > Protein families: genetic information processing > Ribosome
* KEGG Orthology (KO) > Brite Hierarchies > Protein families: genetic information processing > Ribosome biogenesis
* Ribosome > Ribosomal proteins > Eukaryotes > Large subunit
* Ribosome > Ribosomal proteins > Archaea > Large subunit
* Ribosome biogenesis > Prokaryotic type > Sno RNPs > Box C/D snoRNPs
* Ribosomal proteins [br01610.html] > Ribosomal proteins in prokaryotes and eukaryotes

## Genes in model organisms
* Homo sapiens (human): RPL7A
* Mus musculus (house mouse): Gm17415, Gm12712, Gm5459, Rpl7a
* Drosophila melanogaster (fruit fly): RpL7A
* Caenorhabditis elegans (nematode): rpl-7A
* Saccharomyces cerevisiae (budding yeast): RPL8A, RPL8B
* Arabidopsis thaliana (thale cress): AT2G47610, AT3G62870
* Rattus norvegicus (rat): 134483817, 134486107, Rpl7a, Rpl7al1
* Danio rerio (zebrafish): rpl7a
* Schizosaccharomyces pombe (fission yeast): rpl8
* Oryza sativa japonica (Japanese rice): RPL7A-1, OsJ_29953

## Cross-references
* COG: COG1358
* GO: 0022625

## References
* Rozhdestvensky TS et al. Binding of L7Ae protein to the K-turn of archaeal snoRNAs: a shared RNA binding motif for C/D and H/ACA box snoRNAs in Archaea. Nucleic Acids Res 31:869-77 (2003) doi:10.1093/nar/gkg175
* Xue S et al. Structural basis for substrate placement by an archaeal box C/D ribonucleoprotein particle. Mol Cell 39:939-49 (2010) doi:10.1016/j.molcel.2010.08.022
